Relations of Homo sapiens RHOT1P1 in Comparative Toxicogenomics Database, through Pathway Commons
This database curates links between chemicals and genes. Its gene-to-gene pairs are inferred by rule, often only because both genes are linked to the same chemical, so the cited papers may not show a direct effect.

RHOT1P1 has its expression controlled by NAT10 [PMID 35877022].
RHOT1P1 is affected by methylparaben [PMID 31745603].